MNXR164191: reaction in the MetaNetX namespace

Reaction: 2 2,3,4-tribromo-1H-pyrrole + 2 a reduced ferredoxin [iron-sulfur] cluster + 2 H(+) + O2 = 2 an oxidized ferredoxin [iron-sulfur] cluster + hexabromo-2,2'-bipyrrole + 2 H2O
Mass and charge balanced.
Compounds:
- 2,3,4-tribromo-1H-pyrrole (MNXM1100883; metacycM:CPD-20566), C4H2Br3N, charge 0, SMILES BrC1=CNC(Br)=C1Br
- a reduced ferredoxin [iron-sulfur] cluster (MNXM169; metacycM:Reduced-ferredoxins), Fe2S2*8, charge 1, SMILES [*][*][Fe+2]1([*][*])[S-2][Fe+3]([*][*])([*][*])[S-2]1
- H(+) (MNXM1; mnx:PROTON), H, charge 1, SMILES [H+]
- O2 (MNXM735438; chebi:15379), O2, charge 0, SMILES O=O
- an oxidized ferredoxin [iron-sulfur] cluster (MNXM178; metacycM:Oxidized-ferredoxins), Fe2S2*8, charge 2, SMILES [*][*][Fe+3]1([*][*])[S-2][Fe+3]([*][*])([*][*])[S-2]1
- hexabromo-2,2'-bipyrrole (MNXM818677; metacycM:CPD-20553), C8H2Br6N2, charge 0, SMILES BrC1=C(Br)C(Br)=C(C2=C(Br)C(Br)=C(Br)N2)N1
- H2O (WATER; mnx:WATER), H2O, charge 0, SMILES [H]O[H]
EC numbers: 1.14.19.M18

The same reaction in each source database:
- MetaCyc RXN-19075: 2 2,3,4-tribromo-1H-pyrrole + dioxygen + 2 a reduced ferredoxin [iron-sulfur] cluster + 2 H+ => hexabromo-2,2'-bipyrrole + 2 H2O + 2 an oxidized ferredoxin [iron-sulfur] cluster
